Reaction: Coenzyme A + L-Malate <-> H2O + Acetyl-CoA + Glyoxylate (SABIO-RK)

Fomitopsis palustris: malate synthase (EC 2.3.3.9).
  - H2O + Acetyl-CoA + Glyoxylate => Coenzyme A + L-Malate; rate law Michaelis-Menten; pH 8, 30 °C; concentration(Acetyl-CoA) 0 to 5e-05 M, Km(Acetyl-CoA) 2.2e-06 M, concentration(Glyoxylate) 0.002 M
  - Acetyl-CoA + Glyoxylate + H2O => L-Malate + Coenzyme A; rate law Michaelis-Menten; pH 8, 30 °C; concentration(Acetyl-CoA) 2e-05 M, concentration(Glyoxylate) 0 to 0.0002 M, Km(Glyoxylate) 4.5e-05 M
  - H2O + Acetyl-CoA + Glyoxylate => L-Malate + Coenzyme A; rate law Michaelis-Menten; pH 8, 30 °C; Km(Mg2+) 0.0004 M, concentration(Glyoxylate) 0.002 M, concentration(Acetyl-CoA) 2e-05 M, concentration(Mg2+) 0.005 M
  - Glyoxylate + Acetyl-CoA + H2O => L-Malate + Coenzyme A; rate law Competitive inhibition; pH 8, 30 °C; concentration(Oxalate) 0 to 5e-05 M, Ki(Oxalate) 8.5e-06 M, concentration(Glyoxylate) 0 to 0.04 M
  - Glyoxylate + H2O + Acetyl-CoA => Coenzyme A + L-Malate; rate law Competitive inhibition; pH 8, 30 °C; concentration(Glyoxylate) 0 to 0.04 M, Ki(Glycolate) 1.7e-05 M, concentration(Glycolate) 0 to 0.0001 M
  - Acetyl-CoA + Glyoxylate + H2O => L-Malate + Coenzyme A; rate law Uncompetitive inhibition; pH 8, 30 °C; Ki(Coenzyme A) 0.0001 M
Helicobacter pylori: malate synthase (EC 2.3.3.9).
  - H2O + Acetyl-CoA + Glyoxylate => L-Malate + Coenzyme A; pH 7.4, 37 °C; concentration(Acetyl-CoA) 0.005 M, concentration(Glyoxylate) 0.005 M, Vmax 1.517e-06 ± 6.667e-08 mol s^-1 g^-1, Km(Acetyl-CoA) 0.0032 ± 0.0004 M, Km(Glyoxylate) 0.0085 ± 0.0011 M